Organism: Rhizobium meliloti (strain 1021) (Ensifer meliloti) (Sinorhizobium meliloti)

Sub-pathway: CoA from (R)-pantothenate
Step 1 of 5: Pantothenate kinase, gene coaA (R00049), UniProt Q92TB5, EC 2.7.1.33
  (R)-pantothenate + ATP = (R)-4'-phosphopantothenate + ADP + H(+) [RHEA:16373]
  Location: Cytoplasm
  Evidence for the pathway: by sequence model
Step 4 of 5: Phosphopantetheine adenylyltransferase, gene coaD (R01582), UniProt Q92PY8, EC 2.7.7.3
  (R)-4'-phosphopantetheine + ATP + H(+) = 3'-dephospho-CoA + diphosphate [RHEA:19801]
  Cofactors: Mg(2+)
  Location: Cytoplasm
  Evidence for the pathway: by sequence model
Step 5 of 5: Dephospho-CoA kinase, gene coaE (R00004), UniProt Q92TE9, EC 2.7.1.24
  3'-dephospho-CoA + ATP = ADP + CoA + H(+) [RHEA:18245]
  Location: Cytoplasm
  Function: Catalyzes the phosphorylation of the 3'-hydroxyl group of dephosphocoenzyme A to form coenzyme A.
  Evidence for the pathway: by sequence model

Pathway: coenzyme A biosynthesis (cofactor biosynthesis) in Rhizobium meliloti (strain 1021) (Ensifer meliloti) (Sinorhizobium meliloti).
